Organism: Pichia angusta (Yeast) (Hansenula polymorpha)

Sub-pathway: prephenate from chorismate
Step 1 of 1: Chorismate mutase, gene ARO7, UniProt Q9P4D8, EC 5.4.99.5
  chorismate => prephenate [RHEA:13897] PMID:10894726
  Regulation: Each dimer has two allosteric binding sites that can bind the regulatory effectors tryptophan or tyrosine (PubMed:10894726). Can bind either one tryptophan or one tyrosine, two tryptophan or two tyrosine or one tryptophan and one tyrosine, which differentially affect the catalytic activity (By similarity). Activated by tryptophan and subject to feedback inhibition by tyrosine (PubMed:10894726). In the presence of both tryptophan and tyrosine, the enzyme is in the activated state (By similarity).
  Location: Cytoplasm
  Function: Catalyzes the Claisen rearrangement of chorismate to prephenate (PubMed:10894726). Acts at the first branch point in the aromatic amino acid pathway where it steers biosynthesis towards phenylalanine and tyrosine, and away from tryptophan (PubMed:10894726).
  Evidence for the pathway: curator inference (PMID:10894726)

Pathway: prephenate biosynthesis (metabolic intermediate biosynthesis) in Pichia angusta (Yeast) (Hansenula polymorpha).
